# 8-Oxo-GMP
KEGG compound C22274
Also called: 8-Oxoguanosine 5'-phosphate

[Properties]
- Formula: C10H14N5O9P
- Exact mass: 379.0529
- Mol weight: 379.22

[Reactions]
- 8-Oxo-GDP + H2O <=> 8-Oxo-GMP + Orthophosphate (R12595, EC 3.6.1.58)

[Cross-references]
- PubChem: 405226447
- PDB-CCD: 8GM[PDBj]
